Diazinon
Sus scrofa, Comparative Toxicogenomics Database, MeSH D003976

Diazinon results in decreased activity of protein:
- ACHE (PMID 21467751)
